Ortholog: sex peptide receptor
KEGG ortholog K26200
Symbol: SPR

## Genes in model organisms
Drosophila melanogaster (fruit fly): SPR
Caenorhabditis elegans (nematode): sprr-2, sprr-1
